EC 2.1.1.290: tRNA(Phe) [7-(3-amino-3-carboxypropyl)wyosine(37)-O]-methyltransferase

Reaction catalysed:
- 7-[(3S)-3-amino-3-carboxypropyl]wyosine(37) in tRNA(Phe) + S-adenosyl-L-methionine = 7-[(3S)-(3-amino-3-methoxycarbonyl)propyl]wyosine(37) in tRNA(Phe) + S-adenosyl-L-homocysteine
Other names: tRNA-yW synthesizing enzyme-4
Comments:
- The enzyme is found only in eukaryotes, where it is involved in the biosynthesis of wybutosine, a hypermodified tricyclic base found at position 37 of certain tRNAs.
- The modification is important for translational reading-frame maintenance.
- In some species that produce hydroxywybutosine the enzyme uses 7-(2-hydroxy-3-amino-3-carboxypropyl)wyosine(37) in tRNA(Phe) as substrate.
- The enzyme also has the activity of EC 2.3.1.231.
Class: Transferases (EC 2.-.-.-) > Transferring one-carbon groups (EC 2.1.-.-) > Methyltransferases (EC 2.1.1.-)
Rhea reactions: 7-[(3S)-3-amino-3-carboxypropyl]wyosine(37) in tRNA(Phe) + S-adenosyl-L-methionine = 7-[(3S)-(3-amino-3-methoxycarbonyl)propyl]wyosine(37) in tRNA(Phe) + S-adenosyl-L-homocysteine (RHEA:36903)
Pathways recorded on its proteins:
- tRNA modification; wybutosine-tRNA(Phe) biosynthesis (14)

Swiss-Prot proteins (14 in 14 organisms):
- Aspergillus fumigatus (strain ATCC MYA-4609 / CBS 101355 / FGSC A1100 / Af293) (Neosartorya fumigata): ppm2 (Q4WVD1)
- Aspergillus nidulans (strain FGSC A4 / ATCC 38163 / CBS 112.46 / NRRL 194 / M139) (Emericella nidulans): ppm2 (Q5BH52)
- Aspergillus oryzae (strain ATCC 42149 / RIB 40) (Yellow koji mold): ppm2 (Q2U6D4)
- Candida albicans (strain SC5314 / ATCC MYA-2876) (Yeast): PPM2 (Q5A931)
- Candida glabrata (strain ATCC 2001 / BCRC 20586 / JCM 3761 / NBRC 0622 / NRRL Y-65 / CBS 138) (Yeast) (Nakaseomyces glabratus): PPM2 (Q6FXA5)
- Eremothecium gossypii (strain ATCC 10895 / CBS 109.51 / FGSC 9923 / NRRL Y-1056) (Yeast) (Ashbya gossypii): PPM2 (Q75AW4)
- Gibberella zeae (strain ATCC MYA-4620 / CBS 123657 / FGSC 9075 / NRRL 31084 / PH-1) (Wheat head blight fungus) (Fusarium graminearum): PPM2 (Q4IER0)
- Homo sapiens (Human): LCMT2 (O60294)
- Mus musculus (Mouse): Lcmt2 (Q8BYR1)
- Neurospora crassa (strain ATCC 24698 / 74-OR23-1A / CBS 708.71 / DSM 1257 / FGSC 987): lcm-2 (Q9P3K9)
- Rattus norvegicus (Rat): Lcmt2 (Q5XIA3)
- Saccharomyces cerevisiae (strain ATCC 204508 / S288c) (Baker's yeast): PPM2 (Q08282)
- Schizosaccharomyces pombe (strain 972 / ATCC 24843) (Fission yeast): ppm2 (O60157)
- Yarrowia lipolytica (strain CLIB 122 / E 150) (Yeast) (Candida lipolytica): PPM2 (Q6C3P4)
